Automatic matches of the figure's words to Homo sapiens gene names (unchecked): GPR17, PRC1, SP1, KLF9, UGDH, PTGS2, ACY1
Automatic matches of the figure's words to Mus musculus gene names (unchecked): Gpr17, Prc1, Sp1, Klf9, Ugdh, Ptgs2, Acy1

Caption: Schematic illustration of metabolic alterations in brain and nerve cancer. (1) Alterations to glycolytic pathway. (A) SP1 activation by miR-181b results in an increase in GLUT1 levels and ultimately glycolysis levels. (B) GPR17 inhibits cAMP to decrease PRC1-mediated histone H2A K119 monoubiquitination of the KLF9 promoter. Activation of KLF9 increases ROS but reduces cell proliferation. (2) Alterations of glycosaminoglycans synthesis. KLF4 binding to mCpGs increases the expression of UGDH, a key regulator of GAG synthesis. (3) Modifications to mitochondrial fusion and fission, and lipid metabolism. (A) SP1 activates PTGS2 to induce mitochondrial fusion and increase ATP production through FAO and the TCA cycle. (B) KLF4 binding to mCpGs also induces mitochondrial fusion. (C) SP4 activates the expression of COX, also known as Complex IV of the ETC, to increase mitochondrial oxidative phosphorylation. (D) SP1 binds to the ELOVL4 promoter to augment LD formation.
Paper: SP and KLF Transcription Factors in Cancer Metabolism. Emilia J. Orzechowska-Licari, et al. Int J Mol Sci. 2022 Sep;23(17):9956. PMC9456310, F7
Pathway figure: SP and KLF Transcription Factors in Cancer Metabolism
